# [Pyruvate dehydrogenase [lipoamide]] kinase isozyme 1, mitochondrial (PDK1, UniProt Q15118)

Organism: Homo sapiens
EC: 2.7.11.2
Copies in the complex: 2

## Function
Inhibits the mitochondrial pyruvate dehydrogenase complex by phosphorylation of the E1 alpha subunit, thus contributing to the regulation of glucose metabolism

## Reactions it takes part in
Phosphatidylinositol 3-kinase => 1-phosphatidylinositol 4,5-bisphosphate phosphodiesterase gamma-1 + [Pyruvate dehydrogenase [lipoamide]] kinase isozyme 1, mitochondrial + Ras-related C3 botulinum toxin substrate 1
[Pyruvate dehydrogenase [lipoamide]] kinase isozyme 1, mitochondrial => RAC-alpha serine/threonine-protein kinase